Reaction: ATP + Phosphocarrier protein Crh <-> ADP + Crh(Ser-P) (SABIO-RK)

Bacillus subtilis: Protein-serine/threonine kinases (EC 2.7.11).
  - ATP + Phosphocarrier protein Crh => ADP + Crh(Ser-P); rate law Hill Cooperativity; recombinant; pH 8, 37 °C; kcat 0.9 s^-1, Hill coefficient(Phosphocarrier protein Crh) 1.8 ± 0.1, Vmax 7.833e-13 ± 3.333e-14 mol/s, kcat/S_half(Phosphocarrier protein Crh) 0.00014 M^-1 s^-1, concentration(unknown compound) 1e-08 M, concentration(ATP) 0.0005 M, concentration(Phosphocarrier protein Crh) 1e-07 to 0.0002 M, S_half(Phosphocarrier protein Crh) 6.3e-05 ± 4e-06 M, concentration(Magnesium chloride) 0.005 M
  - Phosphocarrier protein Crh + ATP => ADP + Crh(Ser-P); rate law Hill Cooperativity; recombinant; pH 8, 37 °C; Hill coefficient(Phosphocarrier protein Crh) 1.3 ± 0.1, concentration(Phosphocarrier protein Crh) 1e-07 to 0.0002 M, concentration(unknown compound) 1e-08 M, S_half(Phosphocarrier protein Crh) 0.00014 ± 5e-05 M, Vmax 2e-12 ± 1.5e-13 mol/s, concentration(ATP) 0.002 M, kcat 2.3 s^-1, kcat/S_half(Phosphocarrier protein Crh) 0.00016 M^-1 s^-1, concentration(Magnesium chloride) 0.007 M
  - ATP + Phosphocarrier protein Crh => Crh(Ser-P) + ADP; rate law Hill Cooperativity; recombinant; pH 8, 37 °C; S_half(Phosphocarrier protein Crh) 6.3e-05 ± 6e-06 M, concentration(Phosphate) 5e-07 M, concentration(Magnesium chloride) 0.007 M, Hill coefficient(Phosphocarrier protein Crh) 1.6 ± 0.2, concentration(ATP) 0.002 M, Vmax 8.667e-13 ± 5e-14 mol/s, kcat/S_half(Phosphocarrier protein Crh) 0.00012 M^-1 s^-1, concentration(unknown compound) 1e-08 M, concentration(Phosphocarrier protein Crh) 1e-07 to 0.0002 M, kcat 0.7 s^-1
  - Phosphocarrier protein Crh + ATP => ADP + Crh(Ser-P); rate law Hill Cooperativity; recombinant; pH 8, 37 °C; concentration(D-Fructose 1,6-bisphosphate) 0.002 M, kcat 3.7 s^-1, concentration(Phosphocarrier protein Crh) 1e-07 to 0.0002 M, kcat/S_half(Phosphocarrier protein Crh) 0.00028 M^-1 s^-1, Vmax 3.333e-12 ± 6.667e-13 mol/s, concentration(unknown compound) 1e-08 M, concentration(ATP) 0.002 M, S_half(Phosphocarrier protein Crh) 0.00014 ± 5e-05 M, concentration(Magnesium chloride) 0.007 M, Hill coefficient(Phosphocarrier protein Crh) 1.2 ± 0.2
  - ATP + Phosphocarrier protein Crh => Crh(Ser-P) + ADP; rate law Hill Cooperativity; recombinant; pH 8, 37 °C; Hill coefficient(Phosphocarrier protein Crh) 1.4 ± 0.1, S_half(Phosphocarrier protein Crh) 0.00033 ± 8e-05 M, concentration(D-Fructose 2,6-bisphosphate) 0.002 M, Vmax 6.667e-12 ± 1.333e-12 mol/s, kcat 7.5 s^-1, concentration(Phosphocarrier protein Crh) 1e-07 to 0.0002 M, concentration(Magnesium chloride) 0.007 M, concentration(unknown compound) 1e-08 M, concentration(ATP) 0.002 M, kcat/S_half(Phosphocarrier protein Crh) 0.00023 M^-1 s^-1
  - ATP + Phosphocarrier protein Crh => ADP + Crh(Ser-P); rate law Hill Cooperativity; recombinant; pH 8, 37 °C; concentration(Magnesium chloride) 0.005 M, concentration(ATP) 1e-06 to 0.001 M, Hill coefficient(ATP) 2.3 ± 0.1, S_half(ATP) 0.00067 ± 4e-05 M, kcat/S_half(Phosphocarrier protein Crh) 1e-05 M^-1 s^-1, concentration(Phosphocarrier protein Crh) 0.000169 M, Vmax 8.833e-13 ± 5e-14 mol/s, kcat 0.8 s^-1, concentration(unknown compound) 1e-08 M
  - Phosphocarrier protein Crh + ATP => Crh(Ser-P) + ADP; rate law Hill Cooperativity; recombinant; pH 8, 37 °C; S_half(ATP) 0.0002 ± 2e-05 M, concentration(Magnesium chloride) 0.005 M, concentration(Phosphocarrier protein Crh) 0.000169 M, kcat/S_half(ATP) 0.0001 M^-1 s^-1, Hill coefficient(ATP) 1.5 ± 0.1, concentration(unknown compound) 1e-08 M, concentration(D-Fructose 1,6-bisphosphate) 0.002 M, kcat 1.9 s^-1, concentration(ATP) 1e-06 to 0.001 M, Vmax 1.667e-12 ± 6.667e-14 mol/s
  - Phosphocarrier protein Crh + ATP => Crh(Ser-P) + ADP; rate law Hill Cooperativity; recombinant; pH 8, 37 °C; Hill coefficient(ATP) 3.2 ± 0.1, concentration(unknown compound) 1e-08 M, kcat 1.5 s^-1, Vmax 1.667e-12 ± 1.667e-14 mol/s, concentration(Phosphocarrier protein Crh) 0.000169 M, concentration(ATP) 1e-06 to 0.001 M, concentration(Magnesium chloride) 0.005 M, kcat/S_half(Phosphocarrier protein Crh) 4e-05 M^-1 s^-1, concentration(D-Fructose 2,6-bisphosphate) 0.002 M, S_half(ATP) 0.00033 ± 3e-06 M